Ravuconazole
KEGG drug group DG02844

[Class]
* Antifungal
* DG01523  Triazole antifungal
* Metabolizing enzyme inhibitor
* DG02852  CYP3A/CYP3A4 inhibitor

[Members]
* D02556  Ravuconazole (prop.INN)
* D10762  Fosravuconazole L-lysine ethanolate (JAN)  <JP>
